Data on one enzyme class from the literature (BRENDA) (part 5 of 14)

Substrates and products (continued):
- ranitidine + NADPH + H+ + O2 -> ? (an antihistamininc drug, is converted to the N-oxide and/or S-oxide); Homo sapiens [Phillips 2007a]
- ranitidine + NADPH + H+ + O2 -> ? (substrate of isoforms FMO3 and FMO5, S-oxygenation and N-oxygenation); Homo sapiens [Phillips 2017]
- ranitidine + NADPH + O2 -> ?; Homo sapiens [Overby 1997]
- S-allyl-L-cysteine + NADPH + H+ + O2 -> ?; Homo sapiens [Phillips 2007a]
- S-allyl-L-cysteine + NADPH + H+ + O2 -> ? + NADP+ + H2O (stereochemmistry, overview); Rattus norvegicus [Novick 2008]
- S-benzyl-L-cysteine + NADPH + O2 -> S-benzyl-L-cysteine S-oxide + NADP+ + H2O (isozyme FMO1); Rattus norvegicus [Elfarra 2005]
- S-farnesylcysteine methyl ester + NADPH + O2 -> S-farnesylcysteine S-oxide methyl ester + NADP+ + H2O; Sus scrofa [Krueger 2005]
- S-methyl esonarimod + NADPH + H+ + O2 -> ?; Mus musculus [Zhang 2007]
- S-methyl esonarimod + NADPH + H+ + O2 -> ? (a cytokine production inhibitor, is converted to the S-oxide); Homo sapiens [Phillips 2007a]
- S-methyl esonarimod + NADPH + H+ + O2 -> S-methyl esonarimod S-oxide + NADP+ + H2O (an cytokine production inhibitor, is converted to the S-oxide); Homo sapiens [Phillips 2007a]
- S-methyl esonarimod + NADPH + H+ + O2 -> S-methyl esonarimod S-oxide + NADP+ + H2O (substrate of isoforms FMO1, FMO3, and FMO5); Homo sapiens [Phillips 2017]
- S-methyl N,N-diethyldithiocarbamate + NADPH + H+ + O2 -> (diethylnitroryl)(methylsulfanyl)methanethione + NADP+ + H2O (substrate of isoform FMO1 and FMO3); Homo sapiens [Phillips 2017]
- S16020 + NADPH + H+ + O2 -> S16020 N-oxide + NADP+ + H2O (a topoisomerase II inhibitor and antitumor drug, is converted to the N-oxide); Homo sapiens [Phillips 2007a]
- secondary amine + NADPH + O2 -> secondary nitrone + NADP+ + H2O (product: first oxidation to the N-hydroxy amine and then to the corresponding nitrone); Sus scrofa [Poulsen 1976]
- selegiline + NADPH + H+ + O2 -> ? (i.e. (2R)-N-methyl-1-phenyl-N-prop-2-ynylpropan-2-amine); Homo sapiens [Catucci 2017]
- seleno-L-methionine + NADPH + H+ + O2 -> seleno-L-methionine Se-oxide + NADP+ + H2O; Rattus norvegicus [Novick 2008]
- selenomethionine + NADPH + H+ + O2 -> seleno-L-methionine Se-oxide + NADP+ + H2O (substrate of isoform FMO3); Homo sapiens [Phillips 2017]
- SNI-2011 + NADPH + H+ + O2 -> ? (a muscarinic receptor antagonist, is converted to the N-oxide); Homo sapiens [Phillips 2007a]
- SNI-2011 + NADPH + H+ + O2 -> SNI-2011 N-oxide + NADP+ + H2O (substrate of isoform FMO1); Homo sapiens [Phillips 2017]
- sulfamethoxazole + NADPH + O2 -> ? (isozyme FMO3, not FMO1); Homo sapiens [Vyas 2006]
- sulindac sulfide + NADPH + H+ + O2 -> ? (substrate of isoforms FMO1 and FMO3); Homo sapiens [Phillips 2017]
- sulindac sulfide + NADPH + H+ + O2 -> sulindac + NADP+ + H2O; Mus musculus [Celius 2010]
- sulindac sulfide + NADPH + H+ + O2 -> sulindac + NADP+ + H2O (S-oxidation); Homo sapiens [Lickteig 2009]
- sulindac sulfide + NADPH + H+ + O2 -> sulindac + NADP+ + H2O (S-oxidation, low activity); Canis lupus familiaris [Lickteig 2009]
- sulindac sulfide + NADPH + H+ + O2 -> sulindac + NADP+ + H2O (a nonsteroidal antiinflammatory drug, is converted to the S-oxide); Homo sapiens [Phillips 2007a]
- sulindac sulfide + NADPH + H+ + O2 -> sulindac sulfide S-oxide + NADP+ + H2O; Homo sapiens [Bortolussi 2021]
- sulindac sulfide + NADPH + O2 -> (S,R)-sulindac + NADP+ + H2O; Homo sapiens [Koukouritaki 2007]
- sulindac sulfide + NADPH + O2 -> sulindac + NADP+ + H2O; Sus scrofa [Krueger 2005]
- tamoxifen + NADPH + H+ + O2 -> ?; Homo sapiens [Phillips 2007b]
- tamoxifen + NADPH + H+ + O2 -> ? (i.e. (Z)-2-[4-(1,2-diphenylbut-1-enyl)phenoxy]-N,N-dimethylethanamine); Homo sapiens [Catucci 2017]
- tamoxifen + NADPH + H+ + O2 -> tamoxifen N-oxide + NADP+ + H2O; Homo sapiens [Bortolussi 2021, Catucci 2018]
- tamoxifen + NADPH + H+ + O2 -> tamoxifen N-oxide + NADP+ + H2O (an estrogen receptor modulator, is converted to the N-oxide); Homo sapiens [Phillips 2007a, Phillips 2008]
- tamoxifen + NADPH + H+ + O2 -> tamoxifen N-oxide + NADP+ + H2O (substrate of isoforms FMO1 and FMO3); Homo sapiens [Phillips 2017]
- tamoxifen + NADPH + O2 -> ?; Sus scrofa [Clement 1996]
- tamoxifen + NADPH + O2 -> tamoxifen N-oxide + NADP+ + H2O (i.e. (Z)-(1-[4-(2-dimethyl-aminoethoxy)phenyl]-1,2-diphenyl-1-butene)); Sus scrofa [Krueger 2006b]
- tamoxifen + NADPH + O2 -> tamoxifen N-oxide + NADP+ + H2O (i.e. (Z)-(1-[4-(2-dimethyl-aminoethoxy)phenyl]-1,2-diphenyl-1-butene), a drug used in breast cancer therapy, isozymes FMO1 and FMO3); Homo sapiens [Krueger 2006b]
- tamoxifen + NADPH + O2 -> tamoxifen N-oxide + NADP+ + H2O (i.e. Z-(1-[4-(2-dimethyl-aminoethoxy)phenyl]-1,2-diphenyl-1-butene)); Homo sapiens, Mus musculus, Rattus norvegicus [Parte 2005, Krueger 2006b]
- tazarotenic acid + NADPH + H+ + O2 -> ? (a retinoic acid receptor modulator, is converted to the S-oxide); Homo sapiens [Phillips 2007a]
- tazarotenic acid + NADPH + H+ + O2 -> tazarotenate N-oxide + NADP+ + H2O (an retinoic acid receptor modulator, is converted to the S-oxide); Homo sapiens [Phillips 2007a]
- tazarotenic acid + NADPH + H+ + O2 -> tazarotenate N-oxide + NADP+ + H2O (substrate of isoforms FMO1 and FMO3); Homo sapiens [Phillips 2017]
- tertiary amine + NADPH + O2 -> tertiary N-oxide + NADP+ + H2O; Sus scrofa [Poulsen 1976]
- TG100435 + NADPH + H+ + O2 -> 1-(2-(4-((7-(2,6-dichlorophenyl)-5-methylbenzo[e][1,2,4]triazin-3-yl)amino)phenoxy)ethyl)pyrrolidine 1-oxide + NADP+ + H2O (substrate of isoform FMO3); Homo sapiens [Phillips 2017]
- TG100435 + NADPH + H+ + O2 -> ? (substrate of isoform FMO1); Homo sapiens [Phillips 2017]
- thiacetazone + 2 NADPH + 2 H+ + 2 O2 -> thiacetazone carbodiimide + 2 NADP+ + 2 H2O (a thiourea-containing second line antitubercular prodrug); Homo sapiens, Mycobacterium tuberculosis [Qian 2006]
- thiacetazone + NADPH + H+ + O2 -> ?; Homo sapiens [Phillips 2007b]
- thiacetazone + NADPH + H+ + O2 -> ? (a anti-tubercular drug, high activity); Homo sapiens [Phillips 2007a]
- thiacetazone + NADPH + H+ + O2 -> ? (an antibiotic agent, is converted to the sulfinic acid/carbodiimide); Homo sapiens [Phillips 2007a, Phillips 2008]
- thiacetazone + NADPH + H+ + O2 -> thiacetazone N-oxide + NADP+ + H2O (an antibiotic agent, is converted to the sulfinic acid/carbodiimide); Homo sapiens [Phillips 2007a, Phillips 2008]
- thiacetazone + NADPH + H+ + O2 -> thiacetazone S-oxide + NADP+ + H2O (low activity with FMO1 and FMO3, high activity with FMO2.1); Homo sapiens [Francois 2009]
- thiacetazone + NADPH + H+ + O2 -> thiacetazone S-oxide + NADP+ + H2O (substrate of isoforms FMO1, FMO2, and FMO3); Homo sapiens [Phillips 2017]
- thioacetamide + NADPH + O2 -> ?; Mus musculus, Rattus norvegicus, Sus scrofa, Oryctolagus cuniculus [Tynes 1985b, Lattard 2001]
- thiobenzamide + NADPH + H+ + O2 -> thiobenzamide N-oxide + NADP+ + H2O (N-oxidation); Homo sapiens [Mitchell 2008]
- thiobenzamide + NADPH + O2 -> ?; Mus musculus, Rattus norvegicus, Oryctolagus cuniculus [Tynes 1985b]
- thiocarbanilide + NADPH + O2 -> ?; Sus scrofa [Poulsen 1979b]
- thiourea + NADPH + H+ + O2 -> ?; Corynebacterium glutamicum, Corynebacterium glutamicum ATCC13032, Mycobacterium tuberculosis [Ameria 2015, Saraav 2017]
- thiourea + NADPH + O2 -> ?; Mus musculus, Oryctolagus cuniculus, Cavia porcellus, Rattus norvegicus, Sus scrofa, Oncorhynchus mykiss [Tynes 1985a, Yamada 1990, Tynes 1985b, Poulsen 1979b, Kawaji 1995, Schlenk 2004]
- thiourea + NADPH + O2 -> thiourea S-oxide + NADP+ + H2O; Sus scrofa [Krueger 2005]
- thiourea + NADPH + O2 -> thiourea S-oxide + NADP+ + H2O (isozyme FMO2); Homo sapiens [Krueger 2005]
- tigecycline + NADPH + O2 -> 11a-hydroxytigecycline + NADP+ + H2O (a glycylcycline derivative containing a 9-tert-butylglycylamido group belonging to the tetracyline antibiotic compounds; product: product identification by LC-MS); Bacteroides fragilis [Moore 2005]
- tozasertib + NADPH + H+ + O2 -> ?; Homo sapiens [Fu 2017]
- tozasertib + NADPH + H+ + O2 -> ? (i.e. N-[4-[4-(4-methylpiperazin-1-yl)-6-[(5-methyl-1H-pyrazol-3-yl)amino]pyrimidin2yl]sulfanylphenyl]cyclopropane carboxamide); Homo sapiens [Catucci 2017]
- triethylamine + NADPH + H+ + O2 -> triethylamine N-oxide + NADP+ + H2O; Homo sapiens [Castrignano 2010]
- trifluoperazine + NADPH + O2 -> ?; Sus scrofa [Clement 1996]
- trifluoroperazine + NADPH + H+ + O2 -> 2,3,4-trifluoropyridine 1-oxide + NADP+ + H2O (substrate of isoform FMO3); Homo sapiens [Phillips 2017]
- trifluoroperazine + NADPH + O2 -> ?; Sus scrofa [Krueger 2005]
- trimethylamine + NADPH + H+ + O2 -> ?; Corynebacterium glutamicum, Corynebacterium glutamicum ATCC13032, Mycobacterium tuberculosis, Homo sapiens [Ameria 2015, Saraav 2017, Phillips 2007b]
- trimethylamine + NADPH + H+ + O2 -> ? (FMO1, no activity with FMO3 and FMO5); Mus musculus [Zhang 2007]
- trimethylamine + NADPH + H+ + O2 -> trimethylamine N-oxide + NADP+ + H2O; Homo sapiens, Methylophaga aminisulfidivorans, Methylophaga aminisulfidivorans SK1, Methylophaga sp., Methylophaga sp. SK1, Macaca fascicularis [Yeung 2007, Alfieri 2008, Han 2013, Uno 2013, Fennema 2016]
- trimethylamine + NADPH + H+ + O2 -> trimethylamine N-oxide + NADP+ + H2O (substrate of isoform FMO3); Homo sapiens [Siddens 2014]
- trimethylamine + NADPH + O2 -> ?; Mus musculus, Rattus norvegicus, Sus scrofa, Oryctolagus cuniculus, Homo sapiens [Tynes 1985b, Dolphin 2000, Lattard 2001]
- trimethylamine + NADPH + O2 -> trimethylamine N-oxide + NADP+ + H2O; Homo sapiens [Krueger 2006b, Koukouritaki 2007]
- trimethylamine + NADPH + O2 -> trimethylamine N-oxide + NADP+ + H2O (isozyme FMO3); Homo sapiens [Zhou 2006]
- voriconazole + NADPH + H+ + O2 -> ?; Mus musculus, Homo sapiens [El-Serafi 2017]
- voriconazole + NADPH + H+ + O2 -> ? (recombinant FMO1 and FMO3, no activity with FMO5, N-oxidation of the fluoropyrimidine ring, its hydroxylation, and hydroxylation of the adjacent methyl group); Homo sapiens [Yanni 2008]
- voriconazole + NADPH + H+ + O2 -> ? (substrate of isoforms FMO1 and FMO3); Homo sapiens [Phillips 2017]
- xanomeline + NADPH + H+ + O2 -> xanomeline N-oxide + NADP+ + H2O (a muscarinic receptor antagonist, is converted to the N-oxide); Homo sapiens [Phillips 2007a]
- xanomeline + NADPH + H+ + O2 -> xanomeline N-oxide + NADP+ + H2O (substrate of isoforms FMO1 and FMO3); Homo sapiens [Phillips 2017]

Cofactors:
- FMO2 contains no bound FAD; Homo sapiens [Krueger 2009]
- enzyme FMO1 can use either NADPH or NADH as cofactor; Homo sapiens, Mus musculus [Veeravalli 2020]
- the enzyme binds noncovalently one molecule of FAD and is reduced by NADPH before exerting its catalysis; Homo sapiens [Bortolussi 2021]
- the enzyme contains no heme; Mus musculus, Homo sapiens, Sus scrofa, Oryctolagus cuniculus [Krueger 2005]
- FAD; Sus scrofa, Homo sapiens, Rattus norvegicus, Oryctolagus cuniculus, Mycobacterium tuberculosis, Mus musculus, Arabidopsis thaliana, Saccharomyces cerevisiae, Canis lupus familiaris, Eutrema halophilum, Rhodococcus jostii, Corynebacterium glutamicum, Callithrix jacchus, Macaca fascicularis, Ralstonia pickettii, Persicaria tinctoria, Methylophaga sp. [Wu 2004, Cashman 2005, Elfarra 2005, Qian 2006, Parte 2005, Furnes 2005, Borbas 2006a, Shimizu 2007a, Krueger 2006b, Borbas 2006b, Vyas 2006, Koukouritaki 2007, Zhou 2006, Bartsch 2006, Mishina 2006, Yeung 2007, Siddens 2008, Yanni 2008, Zhang 2007, Phillips 2008, Lickteig 2009, Gao 2009, Henderson 2008, Castrignano 2010, Lang 1998]
- FAD; further papers [Fedejko-Kap 2011, Huang 2017, Catucci 2017, Huijbers 2014, Siddens 2014, Ameria 2015, Saraav 2017, Phillips 2007b, Uehara 2015, Fennema 2016, Tanino 2017, Scott 2017, Taniguchi-Takizawa 2015, Phillips 2017, Kong 2016, Pimviriyakul 2017, Fu 2017, El-Serafi 2017, Bortolussi 2021, Catucci 2018, Inoue 2021, Cheropkina 2021, Chen 2019, Veeravalli 2020, Hu 2018]
- FAD; further papers [Shimizu 2021, Taniguchi-Takizawa 2021, Catucci 2019, Loncar 2019, Kim 2020, Matsumoto 2021]
- FAD (1 FAD per enzyme); Cavia porcellus [Yamada 1990]
- FAD (FAD binding domain); Oryctolagus cuniculus, Rattus norvegicus [Guan 1991, Lattard 2001]
- FAD (binding site structure containing a GXGXXG motif, overview); Homo sapiens [Phillips 2007a]
- FAD (binding site structure containing an GXGXXG motif, overview); Homo sapiens [Phillips 2007a]
- FAD (binding structure, one molecule of noncovalently tightly bound FAD per enzyme monomer, overview); Methylophaga aminisulfidivorans [Alfieri 2008]
- FAD (consensus binding sequence is Gly-Xaa-Gly-Xaa-Xaa-Gly); Rattus norvegicus [Novick 2008]
- FAD (content determination, overview. Molar ratio of FAD to MBP-FMO3 varies from 0.5 to 0.9, and the FAD content of MBP-FMO5 has molar ratios of 0.6 and 0.7); Homo sapiens [Reddy 2010]
- FAD (enzyme-bound); Bacteroides fragilis, Ovis aries [Moore 2005, Demirdoegen 2005]
- FAD (flavoprotein); Sus scrofa, Rattus norvegicus, Mesocricetus auratus, Oryctolagus cuniculus, Cavia porcellus, Mus musculus [Ziegler 1978, Poulsen 1979a, Prough 1981, Beaty 1981a, Beaty 1981b, Guan 1991, Yamada 1990, Tynes 1985b, Poulsen 1979b]
- FAD (one molecule per enzyme molecule, binding motif); Mus musculus, Homo sapiens, Sus scrofa, Oryctolagus cuniculus [Krueger 2005]
- FAD (the prosthetic group FAD is an integral part of the protein, the active FMO exists in the cell as a complex with a reduced form of the prosthetic group and NADPH cofactor, binding structure, overview); Schizosaccharomyces pombe [Eswaramoorthy 2006]
- flavin; Sus scrofa, Bos taurus, Oryctolagus cuniculus, Mus musculus [Capolongo 2010, Celius 2010]
- flavin (flavoprotein); Mus musculus, Rattus norvegicus [Chiba 1988, Chiba 1995]
- FMN; Pseudomonas fluorescens [Wicht 2016]
- NAD+; Rattus norvegicus [Sumizu 1962]
- NADH; Sus scrofa, Homo sapiens, Pseudomonas fluorescens, Mus musculus [Ziegler 1978, Huijbers 2014, Wicht 2016, Veeravalli 2020]
- NADH (can partially replace NADPH); Sus scrofa [Ziegler 1966]
- NADH (concentration of NADPH required for half-maximal velocity is one-tenth of that for NADH); Sus scrofa [Poulsen 1976]
- NADH (the enzyme accepts both NADPH and NADH as cofactor); Rhodococcus jostii [Huang 2017]
- NADH (whereas NADPH is the more effective cofactor at pH 8.5, the cofactors are equally effective at pH 7.4); Homo sapiens [Veeravalli 2020]
- NADP+ (slightly effective); Rattus norvegicus [Sumizu 1962]
- NADPH; Sus scrofa, Rattus norvegicus, Mesocricetus auratus, Homo sapiens, Camelus dromedarius, Canis lupus familiaris, Oryctolagus cuniculus, Ovis aries, Mycobacterium tuberculosis, Mus musculus, Arabidopsis thaliana, Saccharomyces cerevisiae, Eutrema halophilum, Bos taurus, Methylophaga sp., Corynebacterium glutamicum, Callithrix jacchus, Macaca fascicularis, Persicaria tinctoria [Ziegler 1966, Poulsen 1976, Ziegler 1978, Prough 1981, Tsutsumi 2004, Reid 2004, Raza 2004, Wu 2004, Stevens 2003, Furnes 2004, Cashman 2005, Elfarra 2005, Demirdoegen 2005, Qian 2006, Parte 2005, Furnes 2005, Borbas 2006a, Shimizu 2007a, Krueger 2006b, Borbas 2006b, Vyas 2006, Koukouritaki 2007, Zhou 2006, Bartsch 2006, Mishina 2006]

Enzyme: EC 1.14.13.8: flavin-containing monooxygenase.

References:
[Ziegler 1966] Ziegler, D.M.; Pettit, F.H. Microsomal oxidases. I. The isolation and dialkylarylamine oxygenase activity of pork liver microsomes (1966), Biochemistry, 5, 2932-2938.
[Poulsen 1976] Poulsen, L.L.; Sofer, S.S.; Ziegler, D.M. Properties and applications of an immobilized mixed-function hepatic drug oxidase (1976), Methods Enzymol., 44, 849-856.
[Ziegler 1978] Ziegler, D.M.; Poulsen, L.L. Hepatic microsomal mixed-function amine oxidase (1978), Methods Enzymol., 52, 142-151.
[Poulsen 1979a] Poulsen, L.L.; Ziegler, D.M. The liver microsomal FAD-containing monooxygenase. Spectral characterization and kinetic studies (1979), J. Biol. Chem., 254, 6449-6455.
[Tynes 1985a] Tynes, R.E.; Sabourin, P.J.; Hodgson, E. Identification of distinct hepatic and pulmonary forms of microsomal flavin-containing monooxygenase in the mouse and rabbit (1985), Biochem. Biophys. Res. Commun., 126, 1069-1075.
[Prough 1981] Prough, R.A.; Freeman, P.C.; Hines, R.N. The oxidation of hydrazine derivatives catalyzed by the purified liver microsomal FAD-containing monooxygenase (1981), J. Biol. Chem., 256, 4178-4184.
[Beaty 1981a] Beaty, N.B.; Ballou, D.P. The reductive half-reaction of liver microsomal FAD-containing monooxygenase (1981), J. Biol. Chem., 256, 4611-4618.
[Beaty 1981b] Beaty, N.B.; Ballou, D.P. The oxidative half-reaction of liver microsomal FAD-containing monooxygenase (1981), J. Biol. Chem., 256, 4619-4625.
[Guan 1991] Guan, S.; Falick, A.M.; Williams, D.E.; Cashman, J.R. Evidence for complex formation between rabbit lung flavin-containing monooxygenase and calreticulin (1991), Biochemistry, 30, 9892-9900.
[Yamada 1990] Yamada, H.; Yuno, K.; Oguri, K.; Yoshimura, H. Multiplicity of liver microsomal flavin-containing monooxygenase in the guinea pig: its purification and characterization (1990), Arch. Biochem. Biophys., 280, 305-312.
[Tynes 1985b] Tynes, R.E.; Hodgson, E. Catalytic activity and substrate specificity of the flavin-containing monooxygenase in microsomal systems: characterization of the hepatic, pulmonary and renal enzymes of the mouse, rabbit, and rat (1985), Arch. Biochem. Biophys., 240, 77-93.
[Poulsen 1979b] Poulsen, L.L.; Hyslop, R.M.; Ziegler, D.M. S-Oxygenation of N-substituted thioureas catalyzed by the pig liver microsomal FAD-containing monooxygenase (1979), Arch. Biochem. Biophys., 198, 78-88.
[Kawaji 1995] Kawaji, A.; Miki, T.; Takabatake, E. Partial purification and substrate specificity of flavin-containing monooxygenase from rat brain microsomes (1995), Biol. Pharm. Bull., 18, 1657-1659.
[Clement 1996] Clement, B.; Weide, M.; Ziegler, D.M. Inhibition of purified and membrane-bound flavin-containing monooxygenase 1 by (N,N-dimethylamino)stilbene carboxylates (1996), Chem. Res. Toxicol., 9, 599-604.
[Dolphin 2000] Dolphin, C.T.; Janmohamed, A.; Smith, R.L.; Shephard, E.A.; Phillips, I.R. Compound heterozygosity for missense mutations in the flavin-containing monooxygenase 3 (FMO3) gene in patients with fish-odour syndrome (2000), Pharmacogenetics, 10, 799-807.
[Overby 1997] Overby, L.H.; Carver, G.C.; Philpot, R.M. Quantitation and kinetic properties of hepatic microsomal and recombinant flavin-containing monooxygenases 3 and 5 from humans (1997), Chem. Biol. Interact., 106, 29-45.
[Lattard 2001] Lattard, V.; Buronfosse, T.; Lachuer, J.; Longin-Sauvageon, C.; Moulin, C.; Benoit, E. Cloning, sequencing, tissue distribution, and heterologous expression of rat flavin-containing monooxygenase 3 (2001), Arch. Biochem. Biophys., 391, 30-40.
[Sumizu 1962] Sumizu, K. Oxidation of hypotaurine in rat liver (1962), Biochim. Biophys. Acta, 63, 210 - 212.
[Chiba 1988] Chiba, K.; Kubota, E.; Miyakawa, T.; Kato, Y.; Ishizaki, T. Characterization of hepatic microsomal metabolism as an in vivo detoxication pathway of 1-methyl-4-phenyl-1,2,3,6-tetrahydropyridine in mice (1988), J. Pharmacol. Exp. Ther., 246, 1108-1115.
[Chiba 1995] Chiba, K.; Kobayashi, K.; Itoh, K.; Itoh, S.; Chiba, T.; Ishizaki, T.; Kamataki, T. N-oxygenation of 1-methyl-4-phenyl-1,2,3,6-tetrahydropyridine by the rat liver flavin-containing monooxygenase expressed in yeast cells (1995), Eur. J. Pharmacol., 293, 97-100.
[Tsutsumi 2004] Tsutsumi, H.; Katagi, M.; Nishikawa, M.; Tsuchihashi, H.; Kasuya, F.; Igarashi, K. In vitro confirmation of selegiline N-oxidation by flavin-containing monooxygenase in rat microsome using LC-ESI MS (2004), Biol. Pharm. Bull., 27, 1572-1575.
[Reid 2004] Reid, J.M.; Walker, D.L.; Miller, J.K.; Benson, L.M.; Tomlinson, A.J.; Naylor, S.; Blajeski, A.L.; LoRusso, P.M.; Ames, M.M. The metabolism of pyrazoloacridine (NSC 366140) by cytochromes P450 and flavin monooxygenase in human liver microsomes (2004), Clin. Cancer Res., 10, 1471-1480.
[Raza 2004] Raza, H.; Bhagwat, S.V.; John, A. Flavin-containing monooxygenase activity in camel tissues: comparison with rat and human liver enzymes (2004), Comp. Biochem. Physiol. C, 139, 289-293.
[Wu 2004] Wu, R.F.; Liao, C.X.; Tomita, S.; Ichikawa, Y.; Terada, L.S. Porcine FAD-containing monooxygenase metabolizes lidocaine, bupivacaine and propranolol in vitro (2004), Life Sci., 75, 1011-1019.
[Schlenk 2004] Schlenk, D.; Yeung, C.; Rettie, A. Unique monooxygenation pattern indicates novel flavin-containing monooxygenase in liver of rainbow trout (2004), Mar. Environ. Res., 58, 499-503.
[Stevens 2003] Stevens, J.C.; Melton, R.J.; Zaya, M.J.; Engel, L.C. Expression and characterization of functional dog flavin-containing monooxygenase 1 (2003), Mol. Pharmacol., 63, 271-275.
[Furnes 2004] Furnes, B.; Schlenk, D. Evaluation of xenobiotic N- and S-oxidation by variant flavin-containing monooxygenase 1 (FMO1) enzymes (2004), Toxicol. Sci., 78, 196-203.
[Cashman 2005] Cashman, J.R. Some distinctions between flavin-containing and cytochrome P450 monooxygenases (2005), Biochem. Biophys. Res. Commun., 338, 599-604.
[Moore 2005] Moore, I.F.; Hughes, D.W.; Wright, G.D. Tigecycline is modified by the flavin-dependent monooxygenase TetX (2005), Biochemistry, 44, 11829-11835.
[Elfarra 2005] Elfarra, A.A.; Krause, R.J. Potential roles of flavin-containing monooxygenases in sulfoxidation reactions of L-methionine, N-acetyl-L-methionine and peptides containing L-methionine (2005), Biochim. Biophys. Acta, 1703, 183-189.
[Demirdoegen 2005] Demirdoegen, B.C.; Adali, O. Characterization and modulation by drugs of sheep liver microsomal flavin monooxygenase activity (2005), Cell Biochem. Funct., 23, 245-251.
[Qian 2006] Qian, L.; Ortiz de Montellano, P.R. Oxidative activation of thiacetazone by the Mycobacterium tuberculosis flavin monooxygenase EtaA and human FMO1 and FMO3 (2006), Chem. Res. Toxicol., 19, 443-449.
[Parte 2005] Parte, P.; Kupfer, D. Oxidation of tamoxifen by human flavin-containing monooxygenase (FMO) 1 and FMO3 to tamoxifen-N-oxide and its novel reduction back to tamoxifen by human cytochromes P450 and hemoglobin (2005), Drug Metab. Dispos., 33, 1446-1452.
[Furnes 2005] Furnes, B.; Schlenk, D. Extrahepatic metabolism of carbamate and organophosphate thioether compounds by the flavin-containing monooxygenase and cytochrome P450 systems (2005), Drug Metab. Dispos., 33, 214-218.
[Borbas 2006a] Borbas, T.; Zhang, J.; Cerny, M.A.; Liko, I.; Cashman, J.R. Investigation of structure and function of a catalytically efficient variant of the human flavin-containing monooxygenase form 3 (2006), Drug Metab. Dispos., 34, 1995-2002.
[Shimizu 2007a] Shimizu, M.; Yano, H.; Nagashima, S.; Murayama, N.; Zhang, J.; Cashman, J.R.; Yamazaki, H. Effect of genetic variants of the human flavin-containing monooxygenase 3 on N- and S-oxygenation activities (2007), Drug Metab. Dispos., 35, 328-330.
[Krueger 2006b] Krueger, S.K.; Vandyke, J.E.; Williams, D.E.; Hines, R.N. The role of flavin-containing monooxygenase (FMO) in the metabolism of tamoxifen and other tertiary amines (2006), Drug Metab. Rev., 38, 139-147.
[Borbas 2006b] Borbas, T.; Benko, B.; Dalmadi, B.; Szabo, I.; Tihanyi, K. Insulin in flavin-containing monooxygenase regulation. Flavin-containing monooxygenase and cytochrome P450 activities in experimental diabetes (2006), Eur. J. Pharm. Sci., 28, 51-58.
[Vyas 2006] Vyas, P.M.; Roychowdhury, S.; Koukouritaki, S.B.; Hines, R.N.; Krueger, S.K.; Williams, D.E.; Nauseef, W.M.; Svensson, C.K. Enzyme-mediated protein haptenation of dapsone and sulfamethoxazole in human keratinocytes: II. Expression and role of flavin-containing monooxygenases and peroxidases (2006), J. Pharmacol. Exp. Ther., 319, 497-505.
[Koukouritaki 2007] Koukouritaki, S.B.; Poch, M.T.; Henderson, M.C.; Siddens, L.K.; Krueger, S.K.; VanDyke, J.E.; Williams, D.E.; Pajewski, N.M.; Wang, T.; Hines, R.N. Identification and functional analysis of common human flavin-containing monooxygenase 3 genetic variants (2007), J. Pharmacol. Exp. Ther., 320, 266-273.
[Zhou 2006] Zhou, J.; Shephard, E.A. Mutation, polymorphism and perspectives for the future of human flavin-containing monooxygenase 3 (2006), Mutat. Res., 612, 165-171.
[Krueger 2005] Krueger, S.K.; Williams, D.E. Mammalian flavin-containing monooxygenases: structure/function, genetic polymorphisms and role in drug metabolism (2005), Pharmacol. Ther., 106, 357-387.
[Bartsch 2006] Bartsch, M.; Gobbato, E.; Bednarek, P.; Debey, S.; Schultze, J.L.; Bautor, J.; Parker, J.E. Salicylic acid-independent enhanced disease susceptibility1 signaling in Arabidopsis immunity and cell death is regulated by the monooxygenase FMO1 and the Nudix hydrolase NUDT7 (2006), Plant Cell, 18, 1038-1051.
[Mishina 2006] Mishina, T.E.; Zeier, J. The Arabidopsis flavin-dependent monooxygenase FMO1 is an essential component of biologically induced systemic acquired resistance (2006), Plant Physiol., 141, 1666-1675.
[Eswaramoorthy 2006] Eswaramoorthy, S.; Bonanno, J.B.; Burley, S.K.; Swaminathan, S. Mechanism of action of a flavin-containing monooxygenase (2006), Proc. Natl. Acad. Sci. USA, 103, 9832-9837.
[Yeung 2007] Yeung, C.K.; Adman, E.T.; Rettie, A.E. Functional characterization of genetic variants of human FMO3 associated with trimethylaminuria (2007), Arch. Biochem. Biophys., 464, 251-259.
[Siddens 2008] Siddens, L.K.; Henderson, M.C.; Vandyke, J.E.; Williams, D.E.; Krueger, S.K. Characterization of mouse flavin-containing monooxygenase transcript levels in lung and liver, and activity of expressed isoforms (2008), Biochem. Pharmacol., 75, 570-579.
[Phillips 2007a] Phillips, I.R.; Francois, A.A.; Shephard, E.A. The flavin-containing monooxygenases (FMOs): genetic variation and its consequences for the metabolism of therapeutic drugs (2007), Curr. Pharmacogenomics, 5, 292-313.
[Yanni 2008] Yanni, S.B.; Annaert, P.P.; Augustijns, P.; Bridges, A.; Gao, Y.; Benjamin, D.K.; Thakker, D.R. Role of flavin-containing monooxygenase in oxidative metabolism of voriconazole by human liver microsomes (2008), Drug Metab. Dispos., 36, 1119-1125.
[Zhang 2007] Zhang, J.; Cerny, M.A.; Lawson, M.; Mosadeghi, R.; Cashman, J.R. Functional activity of the mouse flavin-containing monooxygenase forms 1, 3, and 5 (2007), J. Biochem. Mol. Toxicol., 21, 206-215.
[Alfieri 2008] Alfieri, A.; Malito, E.; Orru, R.; Fraaije, M.W.; Mattevi, A. Revealing the moonlighting role of NADP in the structure of a flavin-containing monooxygenase (2008), Proc. Natl. Acad. Sci. USA, 105, 6572-6577.
[Phillips 2008] Phillips, I.R.; Shephard, E.A. Flavin-containing monooxygenases: mutations, disease and drug response (2008), Trends Pharmacol. Sci., 29, 294-301.
[Mitchell 2008] Mitchell, S. Flavin mono-oxygenase (FMO) - The other oxidase (2008), Curr. Drug Metab., 9, 280-284.
[Novick 2008] Novick, R.M.; Elfarra, A.A. Purification and characterization of flavin-containing monooxygenase isoform 3 from rat kidney microsomes (2008), Drug Metab. Dispos., 36, 2468-2474.
[Francois 2009] Francois, A.A.; Nishida, C.R.; de Montellano, P.R.; Phillips, I.R.; Shephard, E.A. Human flavin-containing monooxygenase 2.1 catalyzes oxygenation of the antitubercular drugs thiacetazone and ethionamide (2009), Drug Metab. Dispos., 37, 178-186.
[Krueger 2009] Krueger, S.K.; Henderson, M.C.; Siddens, L.K.; VanDyke, J.E.; Benninghoff, A.D.; Karplus, P.A.; Furnes, B.; Schlenk, D.; Williams, D.E. Characterization of sulfoxygenation and structural implications of human flavin-containing monooxygenase isoform 2 (FMO2.1) variants S195L and N413K (2009), Drug Metab. Dispos., 37, 1785-1791.
[Lickteig 2009] Lickteig, A.J.; Riley, R.; Melton, R.J.; Reitz, B.A.; Fischer, H.D.; Stevens, J.C. Expression and characterization of functional dog flavin-containing monooxygenase 3 (2009), Drug Metab. Dispos., 37, 1987-1990.
[Gao 2009] Gao, Q.; Gao, F.; Wang, R.; Zhang, J. Molecular cloning, expression, and polyclonal antibody production of a novel flavin-containing monooxygenase from Thellungiella halophila (2009), Plant Mol. Biol. Rep., 27, 94-101.
[Henderson 2008] Henderson, M.C.; Siddens, L.K.; Morre, J.T.; Krueger, S.K.; Williams, D.E. Metabolism of the anti-tuberculosis drug ethionamide by mouse and human FMO1, FMO2 and FMO3 and mouse and human lung microsomes (2008), Toxicol. Appl. Pharmacol., 233, 420-427.
[Castrignano 2010] Castrignano, S.; Sadeghi, S.J.; Gilardi, G. Electro-catalysis by immobilised human flavin-containing monooxygenase isoform 3 (hFMO3) (2010), Anal. Bioanal. Chem., 398, 1403-1409.
[Reddy 2010] Reddy, R.R.; Ralph, E.C.; Motika, M.S.; Zhang, J.; Cashman, J.R. Characterization of human flavin-containing monooxygenase (FMO) 3 and FMO5 expressed as maltose-binding protein fusions (2010), Drug Metab. Dispos., 38, 2239-2245.
[Capolongo 2010] Capolongo, F.; Santi, A.; Anfossi, P.; Montesissa, C. Benzydamine as a useful substrate of hepatic flavin-containing monooxygenase activity in veterinary species (2010), J. Vet. Pharmacol. Ther., 33, 341-346.
[Celius 2010] Celius, T.; Pansoy, A.; Matthews, J.; Okey, A.B.; Henderson, M.C.; Krueger, S.K.; Williams, D.E. Flavin-containing monooxygenase-3: induction by 3-methylcholanthrene and complex regulation by xenobiotic chemicals in hepatoma cells and mouse liver (2010), Toxicol. Appl. Pharmacol., 247, 60-69.
[Lang 1998] Lang, D.H.; Yeung, C.K.; Peter, R.M.; Ibarra, C.; Gasser, R.; Itagaki, K.; Philpot, R.M.; Rettie, A.E. Isoform specificity of trimethylamine N-oxygenation by human flavin-containing monooxygenase (FMO) and P450 enzymes: selective catalysis by FMO3 (1998), Biochem. Pharmacol., 56, 1005-1012.
[Fedejko-Kap 2011] Fedejko-Kap, B.; Niemira, M.; Radominska-Pandya, A.; Mazerska, Z. Flavin monooxygenases, FMO1 and FMO3, not cytochrome P450 isoenzymes, contribute to metabolism of anti-tumour triazoloacridinone, C-1305, in liver microsomes and HepG2 cells (2011), Xenobiotica, 41, 1044-1055.
[Han 2013] Han, A.; Robinson, R.M.; Badieyan, S.; Ellerbrock, J.; Sobrado, P. Tryptophan-47 in the active site of Methylophaga sp. strain SK1 flavin-monooxygenase is important for hydride transfer (2013), Arch. Biochem. Biophys., 532, 46-53.
[Uno 2013] Uno, Y.; Shimizu, M.; Yamazaki, H. Molecular and functional characterization of flavin-containing monooxygenases in cynomolgus macaque (2013), Biochem. Pharmacol., 85, 1837-1847.
[Huang 2017] Huang, L.; Romero, E.; Ressmann, A.; Rudroff, F.; Hollmann, F.; Fraaije, M.; Kara, S. Nicotinamide adenine dinucleotide-dependent redox-neutral convergent cascade for lactonizations with type II flavin-containing monooxygenase (2017), Adv. Synth. Catal., 359, 2142-2148 .
[Catucci 2017] Catucci, G.; Polignano, I.; Cusumano, D.; Medana, C.; Gilardi, G.; Sadeghi, S.J. Identification of human flavin-containing monooxygenase 3 substrates by a colorimetric screening assay (2017), Anal. Biochem., 522, 46-52 .
[Huijbers 2014] Huijbers, M.; Montersino, S.; Westphal, A.; Tischler, D.; Van Berkel, W. Flavin dependent monooxygenases (2014), Arch. Biochem. Biophys., 544, 2-17 .
[Wicht 2016] Wicht, D.K. The reduced flavin-dependent monooxygenase SfnG converts dimethylsulfone to methanesulfinate (2016), Arch. Biochem. Biophys., 604, 159-166 .
[Siddens 2014] Siddens, L.K.; Krueger, S.K.; Henderson, M.C.; Williams, D.E. Mammalian flavin-containing monooxygenase (FMO) as a source of hydrogen peroxide (2014), Biochem. Pharmacol., 89, 141-147 .
[Ameria 2015] Ameria, S.P.; Jung, H.S.; Kim, H.S.; Han, S.S.; Kim, H.S.; Lee, J.H. Characterization of a flavin-containing monooxygenase from Corynebacterium glutamicum and its application to production of indigo and indirubin (2015), Biotechnol. Lett., 37, 1637-1644 .
[Saraav 2017] Saraav, I.; Pandey, K.; Misra, R.; Singh, S.; Sharma, M.; Sharma, S. Characterization of MymA protein as a flavin-containing monooxygenase and as a target of isoniazid (2017), Chem. Biol. Drug Des., 89, 152-160 .
[Phillips 2007b] Phillips, I.R.; Francois, A.A.; Shephard, E.A. The flavin-containing monooxygenases (FMOs) genetic variation and its consequences for the metabolism of therapeutic drugs (2007), Curr. Pharmacogenomics, 5, 292-313 .
[Uehara 2015] Uehara, S.; Uno, Y.; Inoue, T.; Murayama, N.; Shimizu, M.; Sasaki, E.; Yamazaki, H. Activation and deactivation of 1-methyl-4-phenyl-1,2,3,6-tetrahydropyridine by cytochrome P450 enzymes and flavin-containing monooxygenases in common marmosets (Callithrix jacchus) (2015), Drug Metab. Dispos., 43, 735-742 .
[Fennema 2016] Fennema, D.; Phillips, I.R.; Shephard, E.A. Trimethylamine and trimethylamine N-oxide, a flavin-containing monooxygenase 3 (FMO3)-mediated host-microbiome metabolic axis implicated in health and disease (2016), Drug Metab. Dispos., 44, 1839-1850 .
[Tanino 2017] Tanino, T.; Bando, T.; Komada, A.; Nojiri, Y.; Okada, Y.; Ueda, Y.; Sakurai, E. Hepatic flavin-containing monooxygenase 3 enzyme suppressed by type 1 allergy-produced nitric oxide (2017), Drug Metab. Dispos., 45, 1189-1196 .
[Scott 2017] Scott, F.; Gonzalez Malagon, S.G.; OBrien, B.A.; Fennema, D.; Veeravalli, S.; Coveney, C.R.; Phillips, I.R.; Shephard, E.A. Identification of flavin-containing monooxygenase 5 (FMO5) as a regulator of glucose homeostasis and a potential sensor of gut bacteria (2017), Drug Metab. Dispos., 45, 982-989 .
[Taniguchi-Takizawa 2015] Taniguchi-Takizawa, T.; Shimizu, M.; Kume, T.; Yamazaki, H. Benzydamine N-oxygenation as an index for flavin-containing monooxygenase activity and benzydamine N-demethylation by cytochrome P450 enzymes in liver microsomes from rats, dogs, monkeys, and humans (2015), Drug Metab. Pharmacokinet., 30, 64-69 .
[Phillips 2017] Phillips, I.R.; Shephard, E.A. Drug metabolism by flavin-containing monooxygenases of human and mouse (2017), Expert. Opin. Drug Metab. Toxicol., 13, 167-181 .
[Kong 2016] Kong, W.; Li, J.; Yu, Q.; Cang, W.; Xu, R.; Wang, Y.; Ji, W. Two novel flavin-containing monooxygenases involved in biosynthesis of aliphatic glucosinolates (2016), Front. Plant Sci., 7, 1292 .
[Pimviriyakul 2017] Pimviriyakul, P.; Thotsaporn, K.; Sucharitakul, J.; Chaiyen, P. Kinetic mechanism of the dechlorinating flavin-dependent monooxygenase HadA (2017), J. Biol. Chem., 292, 4818-4832 .
[Fu 2017] Fu, C.W.; Lin, T.H. Predicting the metabolic sites by flavin-containing monooxygenase on drug molecules using SVM classification on computed quantum mechanics and circular fingerprints molecular descriptors (2017), PLoS ONE, 12, e0169910 .
[El-Serafi 2017] El-Serafi, I.; Terelius, Y.; Abedi-Valugerdi, M.; Naughton, S.; Saghafian, M.; Moshfegh, A.; Mattsson, J.; Potacova, Z.; Hassan, M. Flavin-containing monooxygenase 3 (FMO3) role in busulphan metabolic pathway (2017), PLoS ONE, 12, e0187294 .
[Bortolussi 2021] Bortolussi, S.; Catucci, G.; Gilardi, G.; Sadeghi, S.J. N- and S-oxygenation activity of truncated human flavin-containing monooxygenase 3 and its common polymorphic variants (2021), Arch. Biochem. Biophys., 697, 108663 .
[Catucci 2018] Catucci, G.; Bortolussi, S.; Rampolla, G.; Cusumano, D.; Gilardi, G.; Sadeghi, S.J. Flavin-containing monooxygenase 3 polymorphic variants significantly affect clearance of tamoxifen and clomiphene (2018), Basic Clin. Pharmacol. Toxicol., 123, 687-691 .
[Inoue 2021] Inoue, S.; Morita, R.; Minami, Y. An indigo-producing plant, Polygonum tinctorium, possesses a flavin-containing monooxygenase capable of oxidizing indole (2021), Biochem. Biophys. Res. Commun., 534, 199-205 .
[Cheropkina 2021] Cheropkina, H.; Catucci, G.; Marucco, A.; Fenoglio, I.; Gilardi, G.; Sadeghi, S. Human flavin-containing monooxygenase 1 and its long-sought hydroperoxyflavin intermediate (2021), Biochem. Pharmacol., 193, 114763 .
[Chen 2019] Chen, M.; Guan, B.; Xu, H.; Yu, F.; Zhang, T.; Wu, B. The molecular mechanism regulating diurnal rhythm of flavin-containing monooxygenase 5 in mouse liver (2019), Drug Metab. Dispos., 47, 1333-1342 .
[Veeravalli 2020] Veeravalli, S.; Phillips, I.R.; Freire, R.T.; Varshavi, D.; Everett, J.R.; Shephard, E.A. Flavin-containing monooxygenase 1 catalyzes the production of taurine from hypotaurine (2020), Drug Metab. Dispos., 48, 378-385 .
[Hu 2018] Hu, S.X. Hepatic flavin-containing monooxygenase and aldehyde oxidase activities in male domestic pigs at different ages (2018), Drug Metab. Lett., 12, 125-131 .
[Shimizu 2021] Shimizu, M.; Uehara, S.; Suemizu, H.; Yamazaki, H. In vivo drug interactions of itopride and trimethylamine mediated by flavin-containing monooxygenase 3 in humanized-liver mice (2021), Drug Metab. Pharmacokinet., 37, 100369 .
[Taniguchi-Takizawa 2021] Taniguchi-Takizawa, T.; Kato, N.; Shimizu, M.; Kume, T.; Yamazaki, H. Different substrate elimination rates of model drugs pH-dependently mediated by flavin-containing monooxygenases and cytochromes P450 in human liver microsomes (2021), Drug Metab. Pharmacokinet., 40, 100412 .
[Catucci 2019] Catucci, G.; Gao, C.; Rampolla, G.; Gilardi, G.; Sadeghi, S.J. Uncoupled human flavin-containing monooxygenase 3 releases superoxide radical in addition to hydrogen peroxide (2019), Free Radic. Biol. Med., 145, 250-255 .
[Loncar 2019] Loncar, N.; van Beek, H.L.; Fraaije, M.W. Structure-based redesign of a self-sufficient flavin-containing monooxygenase towards indigo production (2019), Int. J. Mol. Sci., 20, 6148 .
[Kim 2020] Kim, J.; Lee, H.; Roh, Y.J.; Kim, H.U.; Shin, D.; Kim, S.; Son, J.; Lee, A.; Kim, M.; Park, J.; Hwang, S.Y.; Kim, K.; Lee, Y.K.; Jung, H.S.; Hwang, K.Y.; Lee, B.C. Structural and kinetic insights into flavin-containing monooxygenase and calponin-homology domains in human MICAL3 (2020), IUCrJ, 7, 90-99 .
[Matsumoto 2021] Matsumoto, K.; Hasegawa, T.; Ohara, K.; Kamei, T.; Koyanagi, J.; Akimoto, M. Role of human flavin-containing monooxygenase (FMO) 5 in the metabolism of nabumetone Baeyer-Villiger oxidation in the activation of the intermediate metabolite, 3-hydroxy nabumetone, to the active metabolite, 6-methoxy-2-naphthylacetic acid in vitro (2021), Xenobiotica, 51, 155-166 .